Organism: Saccharomyces cerevisiae S288C
Source: Gene Ontology annotations (SGD)

Targets (5):
- ATG9 (Q12142), autophagy protein ATG9: target of protein serine/threonine kinase activity, direct assay, during or as part of cytoplasm to vacuole targeting by the Cvt pathway, autophagy, PMID 24440502
- ATG2 (P53855), Atg2p: target of protein serine/threonine kinase activity, direct assay, during or as part of cytoplasm to vacuole targeting by the Cvt pathway, autophagy, PMID 24440502
- HOM3 (S000000854), aspartate kinase: target of protein serine/threonine kinase activity, direct assay, PMID 25921291
- AMD1 (S000004498), AMP deaminase: target of protein serine/threonine kinase activity, direct assay, PMID 25921291
- ATG4 (P53867), cysteine protease ATG4: target of protein serine/threonine kinase activity, direct assay, PMID 28821724

Protein: ATG1
Regulator gene: S000003148, serine/threonine protein kinase ATG1
